Candidate Homo sapiens genes, from OCR of the figure and alias matching: TNF, LGALS3BP, TRAF6, TRAF3, TBK1, IRF3
Candidate Mus musculus genes, from OCR of the figure and alias matching: Ifna, Tnf, Lgals3bp, ras, Traf6, Traf3, Tbk1, Irf3

Caption: The figure shows some of the known interaction partners and signaling pathways of Gal-3BP, which lead to the expression of proinflammatory cytokines during virus infection. The viral DNA/RNA induces IFNs and TNF-α, that in turn induce Gal-3BP. The protein can act both intra- and extracellularly. Extracellularly, Gal-3BP can interact with galectin-3-inducing RAS-signaling pathway and IL-6 expression. Gal-3BP can also directly interact with virus particles reducing their infectivity. Intracellularly, Gal-3BP acts as a scaffold protein interacting with both TRAF-6/transforming growth factor β-activated kinase 1 (TAK1) and TRAF3/TANK binding kinase 1 (TBK1) complexes which leads to the production of IFNs and proinflammatory cytokines.
Paper: Gal-3BP in Viral Infections: An Emerging Role in Severe Acute Respiratory Syndrome Coronavirus 2. Valentina Gallo, et al. Int J Mol Sci. 2022 Jul;23(13):7314. PMC9266551, F3
Pathway figure: Gal-3BP in Viral Infections: An Emerging Role in Severe Acute Respiratory Syndrome Coronavirus 2
